One subsystem of iMM1415, a genome-scale metabolic model of Mus musculus: 16 reactions and 15 genes.

1. Alpha-mannosidase
   2 H2O + (alpha-D-mannosyl)2-beta-D-mannosyl-N-acetylglucosamine => 2 D-Mannose + Beta-1,4-mannose-N-acetylglucosamine  (cytosol)
   Genes: Man2c1

2. Endo-beta-N-acetylglucosaminidase
   H2O + De-Fuc form of PA6 (w/o peptide linkage) => N-Acetyl-D-glucosamine + De-Fuc, reducing GlcNAc removed form of PA6 (w/o peptide linkage)  (cytosol)
   Genes: Engase

3. SIAASE
   2 H2O + De-Fuc, reducing GlcNAc removed form of PA6 (w/o peptide linkage) => 2 N-Acetylneuraminate + De-Fuc, reducing GlcNAc removed, de-Sia form of PA6 (w/o peptide linkage)  (cytosol)
   Genes: Neu2 or Neu4

4. Endo-beta-N-acetylglucosaminidase
   H2O + N2m2nmasn (w/o peptide linkage) => N-Acetyl-D-glucosamine + Reducing GlcNAc removed form of n2m2nmasn (w/o peptide)  (cytosol)
   Genes: Engase

5. Glycosylasparaginase, lysosomal
   H2O + N-Acetyl-beta-D-glucosaminyl-1,2-alpha-D-mannosyl-1,3-(N-acetyl-beta-D-glucosaminyl-1,2-alpha-D-mannosyl-1,6)-(N-acetyl-beta-D-glucosaminyl-1,4)-beta-D-mannosyl-1,4-N-acetyl-beta-D-glucosaminyl-R => Asn X Ser FSLASH Thr l + N2m2nmasn (w/o peptide linkage)  (lysosome)
   Genes: Aga

6. Endo-beta-N-acetylglucosaminidase, lysosomal
   H2O + N2m2nmasn (w/o peptide linkage) => N-Acetyl-D-glucosamine + Reducing GlcNAc removed form of n2m2nmasn (w/o peptide)  (lysosome)

7. Beta-N-acetylhexosaminidase, lysosomal
   3 H2O + Reducing GlcNAc removed form of n2m2nmasn (w/o peptide) => 3 N-Acetyl-D-glucosamine + (alpha-D-mannosyl)2-beta-D-mannosyl-N-acetylglucosamine  (lysosome)
   Genes: Hexb or Hexa or (Hexa and Hexb)

8. Alpha-mannosidase, lysosomal
   2 H2O + (alpha-D-mannosyl)2-beta-D-mannosyl-N-acetylglucosamine => 2 D-Mannose + Beta-1,4-mannose-N-acetylglucosamine  (lysosome)
   Genes: Man2b1

9. Beta-mannosidase, lysosomal
   H2O + Beta-1,4-mannose-N-acetylglucosamine => N-Acetyl-D-glucosamine + D-Mannose  (lysosome)
   Genes: Manba

10. Alpha-fucosidase, extracellular
   H2O + PA6 => L-Fucose + De-Fuc form of PA6  (extracellular space)
   Genes: Fuca2

11. Alpha-fucosidase, lysosomal
   H2O + PA6 => L-Fucose + De-Fuc form of PA6  (lysosome)
   Genes: Fuca1

12. Glycosylasparaginase, lysosomal
   H2O + De-Fuc form of PA6 => Asn X Ser FSLASH Thr l + De-Fuc form of PA6 (w/o peptide linkage)  (lysosome)
   Genes: Aga

13. Endo-beta-N-acetylglucosaminidase, lysosomal
   H2O + De-Fuc form of PA6 (w/o peptide linkage) => N-Acetyl-D-glucosamine + De-Fuc, reducing GlcNAc removed form of PA6 (w/o peptide linkage)  (lysosome)

14. Sialidase, lysosomal
   2 H2O + De-Fuc, reducing GlcNAc removed form of PA6 (w/o peptide linkage) => 2 N-Acetylneuraminate + De-Fuc, reducing GlcNAc removed, de-Sia form of PA6 (w/o peptide linkage)  (lysosome)
   Genes: Ctsa and Glb1 and Galns and Neu1

15. Beta-galactosidase, lysosomal
   2 H2O + De-Fuc, reducing GlcNAc removed, de-Sia form of PA6 (w/o peptide linkage) => 2 D-Galactose + De-Fuc, reducing GlcNAc removed, de-Sia, de-Gal form of PA6 (w/o peptide linkage)  (lysosome)
   Genes: (Ctsa and Glb1 and Galns and Neu1) or (Ctsa and Glb1)

16. Beta-N-acetylhexosaminidase, lysosomal
   2 H2O + De-Fuc, reducing GlcNAc removed, de-Sia, de-Gal form of PA6 (w/o peptide linkage) => 2 N-Acetyl-D-glucosamine + (alpha-D-mannosyl)2-beta-D-mannosyl-N-acetylglucosamine  (lysosome)
   Genes: Hexa or Hexb or (Hexa and Hexb)

Subsystem: N-Glycan Degradation